The design and therapeutic mechanism of CeO2-Ac2-26@MM-LPs for ischemic stroke treatment
Macrophage-mimetic liposomes co-delivering ceria and Ac2-26 peptide for penumbra protection in ischemic stroke. Lingyun Bai, et al. J Nanobiotechnology. 2025;23(NA). PMC12228292, F1

Schematic illustration of the design and therapeutic mechanism of CeO2-Ac2-26@MM-LPs for ischemic stroke treatment. (A) Fabrication of macrophage-mimetic liposomal vesicles (CeO2-Ac2-26@MM-LPs). Macrophage membranes are extracted via hypotonic lysis and fused with synthetic lipid membranes composed of 1-palmitoyl-2-oleoyl-sn-glycero-3-phosphocholine (POPC) and cholesterol to form macrophage-mimetic liposomes (MM-LPs). For ischemic stroke treatment, cerium oxide nanoparticles (CeO2) and Ac2-26 peptides are loaded into MM-LPs during the hydration step. (B) Following systemic administration in a tMCAO mouse model, CeO2-Ac2-26@MM-LPs effectively accumulate in the ischemic brain tissues, utilizing the inflammation-targeting properties of macrophage membranes. Upon reaching the ischemic brain, CeO2-Ac2-26@MM-LPs can be taken up by neurons and endothelial cells, further releasing CeO2 and Ac2-26. CeO2 can scavenge ROS and improve mitochondrial function by activating the NRF2 signaling pathway and upregulating antioxidant defense genes (HO-1 and Nrf2) to prevent neuronal apoptosis. Simultaneously, Ac2-26 enhances BBB integrity by suppressing NF-κB activation and upregulating tight junction proteins. This dual-targeted approach provides synergistic neuroprotection to address key pathophysiological mechanisms of ischemic stroke

Text mining of the figure suggests these Homo sapiens genes: HMOX1, GABPA, NFE2L2, ADCY3, ADCY6, ADCY2, ADCY7, ADCY8, ADCY4, POLR1D, ADCY5, ADCY9, RELA, SYT1, GORASP1, WNK1
